# Calcium gluconate
KEGG compound C08133

## Properties
* Formula: (C6H11O7)2. Ca
* Exact mass: 430.0635
* Mol weight: 430.37

## Classification
* Animal drugs in Japan > 96  Agents affecting metabolism > 963  Mineral and preparations > 9631  Calcium compounds and preparations (except calcium iodid and calcium bromide)

## Comment
* Same as: D00935

## Cross-references
* CAS: 299-28-5
* PubChem: 10333
* ChEBI: 3309
